Kinetic measurements of one enzymatic reaction
Homo sapiens: carnitine O-acetyltransferase (EC 2.3.1.7).
  forward direction; rate law Michaelis-Menten; pH 8, 37 °C; Km(L-Carnitine) 0.00012 M, concentration(Hexanoyl-CoA) 0.0001 M, concentration(L-Carnitine) 0.0001 to 0.002 M, Vmax 0.00052 mol s^-1 g^-1
Homo sapiens: carnitine O-acetyltransferase (EC 2.3.1.7), CRAT (P43155). Source: Purification and properties of carnitine acetyltransferase from human liver (PMID 2351134).
  forward direction; tissue liver; rate law Michaelis-Menten; pH 8, 37 °C; concentration(Hexanoyl-CoA) 1e-05 to 0.0002 M, concentration(L-Carnitine) 0.001 M, Km(Hexanoyl-CoA) 5.49e-05 M, Vmax 0.00052 mol s^-1 g^-1
Rattus norvegicus: carnitine O-acetyltransferase (EC 2.3.1.7), Crat (Q704S8). Source: Redesign of carnitine acetyltransferase specificity by protein engineering (PMID 15155769).
  forward direction; tissue testis; recombinant; pH 7.8, 30 °C; concentration(Hexanoyl-CoA) 0 to 0.0001 M, Km(L-Carnitine) 0.000567 ± 8e-05 M, Km(Hexanoyl-CoA) 3.32e-05 M, Vmax 2.467e-06 mol s^-1 g^-1, Vmax 2.933e-06 ± 3.667e-07 mol s^-1 g^-1, Vmax/Km(L-Carnitine) 0.005167 l g^-1 s^-1, Vmax/Km(Hexanoyl-CoA) 0.07433 l g^-1 s^-1, concentration(L-Carnitine) 0 to 0.0015 M
  forward direction; tissue testis; Vmax 1.867e-05 ± 1.767e-06 mol s^-1 g^-1, concentration(L-Carnitine) 0 to 0.0015 M, concentration(Hexanoyl-CoA) 0 to 0.0001 M, Vmax/Km(Hexanoyl-CoA) 0.8333 l g^-1 s^-1, Km(L-Carnitine) 0.000164 ± 1.1e-05 M, Vmax/Km(L-Carnitine) 0.1167 l g^-1 s^-1, Km(Hexanoyl-CoA) 2.23e-05 ± 6e-06 M, Vmax 1.908e-05 ± 4.25e-06 mol s^-1 g^-1

Reaction: L-Carnitine + Hexanoyl-CoA <-> Coenzyme A + O-Hexanoylcarnitine (SABIO-RK)